Leukotriene E4
KEGG compound C05952
Also called: LTE4; (7E,9E,11Z,14Z)-(5S,6R)-6-(Cystein-S-yl)-5-hydroxyeicosa-7,9,11,14-tetraenoate; (7E,9E,11Z,14Z)-(5S,6R)-6-(Cystein-S-yl)-5-hydroxyicosa-7,9,11,14-tetraenoate

Properties:
  Formula: C23H37NO5S
  Exact mass: 439.2392
  Mol weight: 439.61

Reactions:
  Leukotriene E4 + Oxygen + NADPH + H+ <=> 20-Hydroxyleukotriene E4 + NADP+ + H2O (R04256, EC 1.14.13.34)
  Leukotriene D4 + H2O <=> Leukotriene E4 + Glycine (R05055, EC 2.3.2.-)
  Leukotriene E4 + L-Glutamate <=> Leukotriene F4 + H2O (R05207, EC 2.3.2.-)

Pathways:
  Arachidonic acid metabolism (map00590)
  Metabolic pathways (map01100)
  Neuroactive ligand-receptor interaction (map04080)
  Fc epsilon RI signaling pathway (map04664)

Classification:
  Compounds with biological roles > Lipids > Eicosanoids > Leukotrienes
  Lipids > FA  Fatty acyls > FA03 Eicosanoids > FA0302 Leukotrienes

Cross-references:
  CAS: 75715-89-8
  PubChem: 8236
  ChEBI: 15650
  LIPIDMAPS: LMFA03020002
  J-GLOBAL: J264.600E
